HCST+KLRK1
Organism: Homo sapiens
Identifier: complex of P26718_Q9UBK5

Regulation collected from pathway and interaction resources:
- ULBP1 (UL16-binding protein 1) acts on HCST+KLRK1 [CellChatDB, CellPhoneDB, Cellinker, ICELLNET; PMID 10894171, 24223577, 11513139, 23679194, 10426994, 11239445, 15771571]
- ULBP2 (UL16-binding protein 2) acts on HCST+KLRK1 [CellChatDB, CellPhoneDB, ICELLNET; PMID 10894171, 24223577, 10426994, 11239445, 15771571]
- ULBP3 (UL16-binding protein 3) acts on HCST+KLRK1 [CellChatDB, CellPhoneDB, ICELLNET; PMID 10894171, 24223577, 10426994, 11239445, 15771571]
- RAET1E (Retinoic acid early transcript 1E) acts on HCST+KLRK1 [CellChatDB, CellPhoneDB, ICELLNET; PMID 10894171, 24223577, 12732206, 15771571]
- MICA (MHC class I polypeptide-related sequence A) acts on HCST+KLRK1 [CellChatDB, CellPhoneDB, ICELLNET; PMID 10894171, 10426993, 10426994]
- MICB (MHC class I polypeptide-related sequence B) acts on HCST+KLRK1 [CellChatDB, CellPhoneDB, ICELLNET; PMID 10894171, 10426993, 10426994]
- Signalling regulators without a cited paper, each acts on HCST+KLRK1: RAET1G, RAET1L [CellPhoneDB]

Intercellular roles and location: adhesion, cell adhesion, plasma membrane, receptor, transmembrane